Left side:
- oleanolic aldehyde: CHEBI:82827; formula C30H48O2, charge 0; SMILES CC1(C)CC[C@]2(C=O)CC[C@]3(C)C(=CC[C@@H]4[C@@]5(C)CC[C@H](O)C(C)(C)[C@@H]5CC[C@]43C)[C@@H]2C1
- reduced [NADPH--hemoprotein reductase]: GENERIC:11964; reactive part FMNH2 (CHEBI:57618)
- O2 [dioxygen]: CHEBI:15379; formula O2, charge 0; SMILES O=O
Right side:
- oleanolate: CHEBI:82828; formula C30H47O3, charge -1; SMILES CC1(C)CC[C@]2(C(=O)[O-])CC[C@]3(C)C(=CC[C@@H]4[C@@]5(C)CC[C@H](O)C(C)(C)[C@@H]5CC[C@]43C)[C@@H]2C1
- oxidized [NADPH--hemoprotein reductase]: GENERIC:11965; reactive part FMN (CHEBI:58210)
- H2O [water]: CHEBI:15377; formula H2O, charge 0; SMILES O
- 2 x H(+) [hydron]: CHEBI:15378; formula H, charge 1; SMILES [H+]
Reaction SMILES (left to right): [H][C@]12CC=C3[C@]4([H])CC(C)(C)CC[C@]4(C=O)CC[C@@]3(C)[C@]1(C)CC[C@@]1([H])C(C)(C)[C@@H](O)CC[C@]21C.CC1=C(C)C=C2C(=C1)NC1=C(NC(=O)NC1=O)N2C[C@H](O)[C@H](O)[C@H](O)COP(=O)([O-])[O-].O=O>>[H][C@]12CC=C3[C@]4([H])CC(C)(C)CC[C@]4(C(=O)[O-])CC[C@@]3(C)[C@]1(C)CC[C@@]1([H])C(C)(C)[C@@H](O)CC[C@]21C.CC1=C(C)C=C2C(=C1)/N=C1/C(=O)[N-]C(=O)N=C1N2C[C@H](O)[C@H](O)[C@H](O)COP(=O)([O-])[O-].[H]O[H].[H+].[H+]
Status: approved, chemically balanced.

Enzymes curated in Swiss-Prot (1 proteins, 1 organisms):
- Maesa lanceolata (False assegai): CYP716A75, Cytochrome P450 716A75 (A0A0B4L1W8; physiological direction left-to-right; experimental; PMID:25578277)

Literature: PMID:22128119, PMID:24092881

These participants make up RHEA:43080: oleanolic aldehyde + reduced [NADPH--hemoprotein reductase] + O2 = oleanolate + oxidized [NADPH--hemoprotein reductase] + H2O + 2 H(+)
Cross-references: MetaCyc RXN-13505; KEGG R10923
Comment: RHEA:43080 part of RHEA:43068
